MNXR156348: 3 Hydroxy 4 acetylthiobutanoic acid exchange

Reaction: 3 Hydroxy 4 acetylthiobutanoic acid (MNXM1091756) [side 1] = 3 Hydroxy 4 acetylthiobutanoic acid (MNXM1091756) [side 2]
Mass and charge balanced. Transport between compartments.
Compounds:
- 3 Hydroxy 4 acetylthiobutanoic acid (MNXM1091756; biggM:3h4atb)

The same reaction in each source database:
- BiGG EX_3h4atb_e (3 Hydroxy 4 acetylthiobutanoic acid exchange): 3 Hydroxy 4 acetylthiobutanoic acid [model boundary] = 3 Hydroxy 4 acetylthiobutanoic acid [extracellular]
- BiGG HAT40tex (S 3 Hydroxyacetylthio acid transport diffusion C40 extracellularperiplasm): 3 Hydroxy 4 acetylthiobutanoic acid [extracellular] = 3 Hydroxy 4 acetylthiobutanoic acid [periplasm]
- BiGG HAT40tpp (S 3 Hydroxyacetylthio acid transport diffusion C40 periplasm): 3 Hydroxy 4 acetylthiobutanoic acid [cytosol] = 3 Hydroxy 4 acetylthiobutanoic acid [periplasm]
